regulation of cell cycle progression by plk3

Organism: Homo sapiens
Source: BioCarta (as imported by the Pathway Interaction Database) plk3pathway

Outcomes:
- G2/M transition of mitotic cell cycle: activators (+): CDC2/cyclin B {active}
- apoptosis: activators (+): Caspase 7 (active) (CASP7)
- apoptosis: activators (+): Caspase 6 (active) (CASP6)
- apoptosis: activators (+): Caspase 3 (active) (CASP3)

Steps (the source gives no order; links and order are inferred where one step's product is used by another):

Reaction 1
Reaction: ATR/ATRIP/ATM → ATR/ATRIP/ATM {active}
Activators (+): the process DNA damage
Where:
  ATR/ATRIP/ATM = complex of ATM, ATR, ATRIP (TREX1)
  ATR/ATRIP/ATM {active} = complex of ATM, ATR, ATRIP (TREX1)
Leads to: step 2, step 5, step 8

Reaction 2
Reaction: CHK1 (CHEK1) → CHK1 (CHEK1) {active}
Catalyst: ATR/ATRIP/ATM {active}
Leads to: step 4, step 3

Reaction 3
Reaction: p53 (TP53) → p53 (TP53) {active}
Location: nucleus
Catalyst: CHK1 (CHEK1) {active}
Leads to: step 10

Reaction 4: Complex assembly
Reaction: CDC25/14-3-3 → CDC25 (RASGRF1) {inactive} + 14-3-3 (YWHAH)
Catalyst: CHK1 (CHEK1) {active}
Where:
  CDC25/14-3-3 = complex of 14-3-3 (YWHAH), CDC25 (RASGRF1)

Reaction 5
Reaction: CHK2 (CHEK2) → CHK2 (CHEK2) {active}
Catalyst: ATR/ATRIP/ATM {active}
Leads to: step 6, step 7

Reaction 6
Reaction: p53 (TP53) → p53 (TP53) {active}
Location: nucleus
Catalyst: CHK2 (CHEK2) {active}
Leads to: step 10

Reaction 7: Complex assembly
Reaction: CDC25/14-3-3 → CDC25 (RASGRF1) {inactive} + 14-3-3 (YWHAH)
Catalyst: CHK2 (CHEK2) {active}

Reaction 8
Reaction: PLK3 → PLK3 {active}
Catalyst: ATR/ATRIP/ATM {active}
Leads to: step 9, step 16

Reaction 9
Reaction: p53 (TP53) → p53 (TP53) {active}
Location: nucleus
Catalyst: PLK3 {active}
Leads to: step 10

Reaction 10: Gene expression
Product: BAX
Activators (+): p53 (TP53) {active} [nucleus]
Leads to: step 11

Reaction 11: Transport
Reaction: cytochrome C (CYCS) → cytochrome C (CYCS) [cytoplasm]
Catalyst: BAX
Leads to: step 12

Reaction 12
Reaction: Apaf-1/Caspase 9 → Apaf-1/Caspase 9 {active}
Catalyst: cytochrome C (CYCS) [cytoplasm]
Where:
  Apaf-1/Caspase 9 = complex of Caspase 9 (CASP9), Apaf-1 (APAF1)
  Apaf-1/Caspase 9 {active} = complex of Caspase 9 (CASP9), Apaf-1 (APAF1)
Leads to: step 13, step 14, step 15

Reaction 13
Reaction: Caspase 6 (CASP6) → Caspase 6 (active) (CASP6)
Catalyst: Apaf-1/Caspase 9 {active}
Leads to: apoptosis

Reaction 14
Reaction: Caspase 7 (CASP7) → Caspase 7 (active) (CASP7)
Catalyst: Apaf-1/Caspase 9 {active}
Leads to: apoptosis

Reaction 15
Reaction: Caspase 3 (CASP3) → Caspase 3 (active) (CASP3)
Catalyst: Apaf-1/Caspase 9 {active}
Leads to: apoptosis

Reaction 16: Complex assembly
Reaction: CDC25/14-3-3 → CDC25 (RASGRF1) {inactive} + 14-3-3 (YWHAH)
Catalyst: PLK3 {active}

Reaction 17
Reaction: CDC2/cyclin B → CDC2/cyclin B {active}
Catalyst: CDC25/14-3-3
Where:
  CDC2/cyclin B = complex of CDK1, Cyclin B (CCNB1)
  CDC2/cyclin B {active} = complex of CDK1, Cyclin B (CCNB1)
Leads to: G2/M transition of mitotic cell cycle

Members (18): APAF1, ATM, ATR, BAX, CASP3, CASP6, CASP7, CASP9, CCNB1, CDK1, CHEK1, CHEK2, CYCS, PLK3, RASGRF1, TP53, TREX1, YWHAH